The NhaA Na+:H+ Antiporter (NhaA) Family (TC 2.A.33)

Transporter Classification Database family. Class 2: Electrochemical Potential-driven Transporters; subclass 2.A: Porters (uniporters, symporters, antiporters). 7 transport systems.

2.A.33.1.1  NhaA Na+:2H+ antiporter (structure determined and mechanism proposed (Williams, 2000; Hunte et al., 2005; Olkhova et al., 2006; Screpanti et al., 2006; Arkin et al., 2007)). TMS II lines the cation passage, and Asp65 is critical for pH activation of the antiporter (Herz et al., 2010). NhaA is subject to pH-activation of the ion-translocating conformation (Appel et al., 2009).
  Example: NhaA of E. coli [Gram-negative bacteria]
  Substrates: sodium(1+), proton
  Protein: nhaA (P13738) - Na(+)/H(+) antiporter NhaA - Escherichia coli (strain K12) - 10 TMS - Cell inner membrane / Multi-pass membrane protein
  Structures: 1ZCD, 3FI1, 4ATV, 4AU5
  PMIDs: 2839489, 1630901, 9278503, 16738553, 1657980, 1645730, 8381959, 7737413, 7592922, 11258962, 15919996, 17635927, 15988517
  Pfam: PF06965

2.A.33.1.2  NhaA Na+,K+:H+ antiporter (Radchenko et al., 2006)Gram-negative bacteriaNhaA of Vibrio parahaemolyticus (BAC59491)
  Substrates: sodium(1+), potassium(1+), hydron
  Protein: nhaA (Q56725) - Na(+)/H(+) antiporter NhaA - Vibrio parahaemolyticus serotype O3:K6 (strain RIMD 2210633) - 10 TMS - Cell inner membrane / Multi-pass membrane protein
  PMIDs: 7896730, 12620739
  Pfam: PF06965

2.A.33.1.3  Na+/H+ antiporter NhaA (Sodium/proton antiporter NhaA)
  Example: Bacteria Proteobacteria NhaA of Geobacter metallireducens
  Substrates: sodium(1+), hydron
  Protein: nhaA (Q39WP5) - Na(+)/H(+) antiporter NhaA - Geobacter metallireducens (strain ATCC 53774 / DSM 7210 / GS-15) - 12 TMS - Cell inner membrane / Multi-pass membrane protein
  Pfam: PF06965

2.A.33.1.4  Na+/H+ antiporter NhaA 1 (Sodium/proton antiporter NhaA 1)
  Example: Bacteria Proteobacteria NhaA1 of Pelobacter propionicus
  Substrates: sodium(1+), hydron
  Protein: nhaA1 (A1AK41) - Na(+)/H(+) antiporter NhaA 1 - Pelobacter propionicus (strain DSM 2379 / NBRC 103807 / OttBd1) - 10 TMS - Cell inner membrane / Multi-pass membrane protein
  Pfam: PF06965

2.A.33.1.5  Na+/H+ antiporter (Sodium/proton antiporter), NhaA
  Example: Bacteria Actinobacteria NhaA of Bifidobacterium longum
  Substrates: sodium(1+), hydron
  Protein: nhaA (Q8G5R2) - Na(+)/H(+) antiporter NhaA - Bifidobacterium longum (strain NCC 2705) - 10 TMS - Cell membrane / Multi-pass membrane protein
  PMIDs: 12381787
  Pfam: PF06965

2.A.33.1.6  Na+/H+ antiporter (Sodium/proton antiporter), NhaA
  Example: Bacteria Actinobacteria NhaA1 of Streptomyces coelicolor / M145)
  Substrates: sodium(1+), hydron
  Protein: nhaA1 (Q9S1X8) - Na(+)/H(+) antiporter NhaA 1/4 - Streptomyces coelicolor (strain ATCC BAA-471 / A3(2) / M145) - 10 TMS - Cell membrane / Multi-pass membrane protein
  PMIDs: 12000953
  Pfam: PF06965

2.A.33.1.7  Na+or Ca2+/H+ antiporter, NhaA of 492 aas and 12 TMSs, active at alkaline pH. Confers tolerance to high NaCl concentrations. Has a KmNa+ of 0.2 - 1 mM, and a KmCa2+ of 0.1 - 0.3 mM (Dawut et al. 2018).
  Example: Eukaryota Viridiplantae NhaA of the marine picoalga, Ostreococcus tauri.
  Substrates: calcium(2+), sodium(1+), hydron
  Protein: XP_003075324.2 - Na+/H+ antiporter NhaA - Ostreococcus tauri - 10 TMS